Causal activity model. Organism: Mus musculus.

1. activity of Naglu [PMID 29624734]
   occurs in: cerebral cortex [PMID 29624734]
   is causally upstream of or within hormone metabolic process [PMID 29624734]
2. activity of Naglu [PMID 29624734]
   occurs in: brain [PMID 29624734]
   is causally upstream of or within gene expression [PMID 29624734]
3. activity of Naglu [PMID 29624734]
   occurs in: microglial cell [PMID 29624734]
   is causally upstream of or within heparin proteoglycan metabolic process [PMID 29624734]
4. activity of Naglu [PMID 29624734]
   occurs in: astrocyte [PMID 29624734]
   is causally upstream of or within heparin proteoglycan metabolic process [PMID 29624734]
5. activity of Naglu [PMID 29624734]
   occurs in: cerebral cortex [PMID 29624734]
   is causally upstream of or within multicellular organismal-level iron ion homeostasis [PMID 29624734]
6. activity of Naglu [PMID 29624734]
   occurs in: microglial cell [PMID 29624734]
   is causally upstream of or within response to lipopolysaccharide [PMID 29624734]
7. iron ion sequestering activity, enabled by Naglu [PMID 29624734]
   occurs in: cerebral cortex [PMID 29624734]
8. activity of Naglu [PMID 29624734]
   is causally upstream of or within toll-like receptor 4 signaling pathway [PMID 29624734]
9. activity of Naglu [PMID 29624734]
   is causally upstream of or within cell surface receptor signaling pathway via STAT [PMID 29624734]
10. iron ion sequestering activity, enabled by Naglu [PMID 29624734]
   occurs in: microglial cell [PMID 29624734]

Gene products: Naglu

Model: Naglu mouse PMID:29624734